3,5-Dibromo-4-hydroxybenzoate
KEGG compound C03925

Properties
- Formula: C7H4Br2O3
- Exact mass: 293.8527
- Mol weight: 295.91

Reactions
- Bromoxynil + 2 H2O <=> 3,5-Dibromo-4-hydroxybenzoate + Ammonia (R04349, EC 3.5.5.6)
- 3,5-Dibromo-4-hydroxybenzamide + H2O <=> 3,5-Dibromo-4-hydroxybenzoate + Ammonia (R07782, EC 3.5.1.-)
- 3,5-Dibromo-4-hydroxybenzoate <=> 2,6-Dibromophenol (R07783)

Pathways
- Fluorobenzoate degradation (map00364)
- Microbial metabolism in diverse environments (map01120)

Cross-references
- CAS: 3337-62-0
- PubChem: 6653
- KNApSAcK: C00038243
- PDB-CCD: QSH[PDBj]
- NIKKAJI: J26.968I
